Free Radicals
Rattus norvegicus, Comparative Toxicogenomics Database, MeSH D005609

Free Radicals results in decreased activity of protein:
- Atp2a1 (PMID 12870653)

Interactions in context:
- Butylated Hydroxytoluene inhibits the reaction [Free Radicals results in decreased activity of ATP2A1 protein] (PMID 12870653)
- 1,2-Dihydroxybenzene-3,5-Disulfonic Acid Disodium Salt inhibits the reaction [Manganese promotes the reaction [[Lipopolysaccharides co-treated with IFNG protein] results in increased abundance of Free Radicals]] (PMID 16488514)
- [Lipopolysaccharides co-treated with IFNG protein] results in increased abundance of Free Radicals (PMID 16488514)
- Manganese promotes the reaction [[Lipopolysaccharides co-treated with IFNG protein] results in increased abundance of Free Radicals] (PMID 16488514)
- Deferoxamine inhibits the reaction [SAG results in increased abundance of Free Radicals] (PMID 8407215)
- SAG results in increased abundance of Free Radicals (PMID 8407215)
